Curated chemical-gene interactions, Comparative Toxicogenomics Database
Organism: Homo sapiens

The compound results in decreased activity of protein:
- KCNQ1 (PMID 20050851)

Interactions in context:
- the compound results in decreased activity of [KCNQ1 protein binds to KCNE1 protein] (PMID 16909339)

Compound: 6-cyano-4-(N-ethylsulfonyl-N-methylamino)-3-hydroxy-2,2-dimethylchromane (MeSH C103474)
